A lipid-related gene of Rattus norvegicus (LIPID MAPS Proteome Database).

Function: Major transport protein for glucocorticoids and progestins in the blood of almost all vertebrate species
Similarity: Belongs to the serpin family
Subcellular Location: Secreted.
Tissue Specificity: Expressed by the liver; secreted in plasma
GO function: serine-type endopeptidase inhibitor activity (IBA); steroid binding (ISS)
GO process: glucocorticoid metabolic process (IEA); negative regulation of endopeptidase activity (IBA); regulation of proteolysis (IBA); transport (IEA)
GO component: extracellular space (IBA); extracellular vesicular exosome (IEA)
Domains: Serpin domain; Serpin family; Serpin, conserved site

The entry described above is Serpina6, serpin peptidase inhibitor, clade A (alpha-1 antiproteinase, antitrypsin), member 6 (Rattus norvegicus).